L-aspartate(out) + ATP + H2O = L-aspartate(in) + ADP + phosphate + H(+)
Rhea reaction RHEA:29039

Left side:
- L-aspartate [L-aspartate(1−)] (outside): CHEBI:29991; formula C4H6NO4, charge -1; SMILES [NH3+][C@@H](CC(=O)[O-])C(=O)[O-]
- ATP [ATP(4−)]: CHEBI:30616; formula C10H12N5O13P3, charge -4; SMILES Nc1ncnc2c1ncn2[C@@H]1O[C@H](COP(=O)([O-])OP(=O)([O-])OP(=O)([O-])[O-])[C@@H](O)[C@H]1O
- H2O [water]: CHEBI:15377; formula H2O, charge 0; SMILES O
Right side:
- L-aspartate [L-aspartate(1−)] (inside): CHEBI:29991; formula C4H6NO4, charge -1; SMILES [NH3+][C@@H](CC(=O)[O-])C(=O)[O-]
- ADP [ADP(3−)]: CHEBI:456216; formula C10H12N5O10P2, charge -3; SMILES Nc1ncnc2c1ncn2[C@@H]1O[C@H](COP(=O)([O-])OP(=O)([O-])[O-])[C@@H](O)[C@H]1O
- phosphate [hydrogenphosphate]: CHEBI:43474; formula HO4P, charge -2; SMILES O=P([O-])([O-])O
- H(+) [hydron]: CHEBI:15378; formula H, charge 1; SMILES [H+]
Reaction SMILES (left to right): [NH3+][C@@H](CC(=O)[O-])C(=O)[O-].NC1=NC=NC2=C1N=CN2[C@@H]1O[C@H](COP(=O)([O-])OP(=O)([O-])OP(=O)([O-])[O-])[C@@H](O)[C@H]1O.[H]O[H]>>[NH3+][C@@H](CC(=O)[O-])C(=O)[O-].NC1=NC=NC2=C1N=CN2[C@@H]1O[C@H](COP(=O)([O-])OP(=O)([O-])[O-])[C@@H](O)[C@H]1O.O=P([O-])([O-])O.[H+]
Status: approved, transport across a membrane, chemically balanced.
Gene Ontology function: GO:0015426 ATPase-coupled polar amino acid-transporter activity
Cross-references: EcoCyc TRANS-RXN0-222; MetaCyc TRANS-RXN0-222
Specific form of: a polar amino acid(out) + ATP + H2O = a polar amino acid(in) + ADP + phosphate + H(+) (RHEA:14673)

Enzymes curated in Swiss-Prot (2 proteins, 2 organisms):
- Escherichia coli (strain K12): gltL, Glutamate/aspartate import ATP-binding protein GltL (P0AAG3; physiological direction left-to-right; curator inference; PMID:9593292)
- Escherichia coli O157:H7: gltL, Glutamate/aspartate import ATP-binding protein GltL (P0AAG4; physiological direction left-to-right; by similarity)

Literature: PMID:9593292
